ModelSEED model template for microbial. Each reaction is followed by the functional roles that bring it into a model.

UDP-glucose + Pelargonidin <=> UDP + H+ + Pelargonidin 3-glucoside (rxn04389; conditional)
Malonyl-CoA + Pelargonidin 3-glucoside <=> CoA + Pelargonidin 3-O-(6-O-malonyl-beta-D-glucoside) (rxn04616; conditional)
Malonyl-CoA + Pelargonidin 3-O-(6-O-malonyl-beta-D-glucoside) <=> CoA + Pelargonidin 3-O-3'',6''-O-dimalonylglucoside (rxn07674; conditional)
UDP-glucose + IdB 1027 <=> UDP + Cyanidin 3-O-glucoside (rxn04390; conditional)
Malonyl-CoA + Cyanidin 3-O-glucoside <=> CoA + Cyanidin-3-(6'-malonylglucoside) (rxn04632; conditional)
Malonyl-CoA + Cyanidin-3-(6'-malonylglucoside) <=> CoA + Cyanidin 3-O-3'',6''-O-dimalonylglucoside (rxn07675; conditional)
UDP-glucose + Ephdine <=> UDP + Mirtillin (rxn04391; conditional)
UDP-glucose + Mirtillin <=> UDP + H+ + Delphinidin 3-O-sophoroside (rxn07669; conditional)
Malonyl-CoA + Bisdemalonylsalvianin <=> CoA + Monodemalonylsalvianin (rxn04614; conditional)
Malonyl-CoA + Monodemalonylsalvianin <=> CoA + Salvianin (rxn04615; conditional)
UDP-L-rhamnose + Pelargonidin 3-glucoside <=> UDP + H+ + Pelargonidin 3-O-rutinoside (rxn04617; conditional)
UDP-glucose + Pelargonidin 3-O-rutinoside <=> UDP + H+ + Pelargonidin 3-rutinoside-5-glucopyranoside (rxn04618; conditional)
UDP-L-rhamnose + Cyanidin 3-O-glucoside <=> UDP + H+ + Cyanidin 3-O-rutinoside (rxn04633; conditional)
UDP-glucose + Cyanidin 3-O-rutinoside <=> UDP + H+ + Cyanidin 3-O-rutinoside 5-O-beta-D-glucoside (rxn04634; conditional)
4-Coumaroyl-CoA + Cyanidin 3-O-glucoside <=> CoA + Cyanidin 3-O-(6-O-p-coumaroyl)glucoside (rxn07111; conditional)
4-Coumaroyl-CoA + Cyanin <=> CoA + Shisonin (rxn07112; conditional)
Malonyl-CoA + Shisonin <=> CoA + Malonylshisonin (rxn07700; conditional)
UDP-glucose + Cyanidin 3-O-glucoside <=> UDP + H+ + Cyanin (rxn07113; conditional)
4-Coumaroyl-CoA + Cyanin <=> CoA + Cyanidin 3-O-beta-D-glucoside 5-O-(6-coumaroyl-beta-D-glucoside) (rxn07672; conditional)
Caffeoyl-CoA + Pelargonidin 3-glucoside <=> CoA + Pelargonidin 3-O-(6-caffeoyl-beta-D-glucoside) (rxn07663; conditional)
UDP-glucose + Pelargonidin 3-O-(6-caffeoyl-beta-D-glucoside) <=> UDP + H+ + Bisdemalonylsalvianin (rxn07665; conditional)
Caffeoyl-CoA + Pelargonin <=> CoA + Bisdemalonylsalvianin (rxn07666; conditional)
UDP-glucose + Pelargonidin 3-glucoside <=> UDP + H+ + Pelargonin (rxn07664; conditional)
4-Coumaroyl-CoA + Pelargonin <=> CoA + Pelargonidin 3-O-beta-D-glucoside 5-O-(6-coumaroyl-beta-D-glucoside) (rxn07670; conditional)
UDP-glucose + Pelargonidin 3-glucoside <=> UDP + H+ + Pelargonidin 3-O-sophoroside (rxn07667; conditional)
UDP-glucose + Cyanidin 3-O-glucoside <=> UDP + H+ + Cyanidin 3-O-sophoroside (rxn07668; conditional)
4-Coumaroyl-CoA + Delphin <=> CoA + Delphinidin 3-O-beta-D-glucoside 5-O-(6-coumaroyl-beta-D-glucoside) (rxn07673; conditional)
Malonyl-CoA + Delphinidin 3-O-(6-O-malonyl-beta-D-glucoside) <=> CoA + Delphinidin 3-O-3'',6''-O-dimalonylglucoside (rxn07676; conditional)
UDP-L-rhamnose + Mirtillin <=> UDP + H+ + Tulipanin (rxn07693; conditional)
UDP-glucose + Mirtillin <=> UDP + H+ + Delphin (rxn07701; conditional)
UDP-glucose + Delphin <=> UDP + H+ + Delphinidin 3,5,3'-triglucoside (rxn07702; conditional)
UDP-glucose + Delphinidin 3-O-(6-O-malonyl-beta-D-glucoside) <=> UDP + H+ + Delphinidin 3-O-(6''-O-malonyl)-beta-glucoside-3'-O-beta-glucoside (rxn07703; conditional)
UDP-glucose + Delphinidin 3-O-(6''-O-malonyl)-beta-glucoside-3'-O-beta-glucoside <=> UDP + H+ + Ternatin C5 (rxn07704; conditional)
UDP-glucose + Delphinidin 3-glucoside 5-caffoyl-glucoside <=> UDP + H+ + Albireodelphin (rxn07713; conditional)
Caffeoyl-CoA + Mirtillin <=> CoA + Delphinidin 3-O-(6-caffeoyl-beta-D-glucoside) (rxn07716; conditional)
4-Coumaroyl-CoA + Pelargonidin 3-glucoside <=> CoA + Pelargonidin 3-(6-p-coumaroyl)glucoside (rxn07717; conditional)
Caffeoyl-CoA + Cyanidin 3-O-glucoside <=> CoA + Cyanidin 3-(6-p-caffeoyl)glucoside (rxn07718; conditional)
4-Coumaroyl-CoA + Mirtillin <=> CoA + Delphinidin 3-(6-p-coumaroyl)glucoside (rxn07719; conditional)
Caffeoyl-CoA + Pelargonin <=> CoA + Pelargonidin 3-glucoside 5-caffeoylglucoside (rxn07720; conditional)
Caffeoyl-CoA + Cyanin <=> CoA + Cyanidin 3-glucoside 5-caffeoylglucoside (rxn07721; conditional)
UDPglucuronate + Cyanidin-3-(6'-malonylglucoside) <=> UDP + H+ + Cyanidin-3-O-(6''-O-malonyl-2''-O-glucuronyl)glucoside (rxn07722; conditional)
Malonyl-CoA + Mirtillin <=> CoA + Delphinidin 3-O-(6-O-malonyl-beta-D-glucoside) (rxn07728; conditional)
Caffeoyl-CoA + Delphin <=> CoA + Delphinidin 3-glucoside 5-caffoyl-glucoside (rxn07734; conditional)
UDPglucuronate + Cyanidin 3-O-glucoside <=> UDP + H+ + Cyanidin 3-O-(2-O-beta-D-glucuronosyl)-beta-D-glucoside (rxn16479; conditional)

These steps belong to the pathway Anthocyanin biosynthesis.